Chlorthalidone
Rattus norvegicus, Comparative Toxicogenomics Database, MeSH D002752

Chlorthalidone results in decreased expression of mRNA:
- Fgfr3, Nrp2, Tgfb3, Vegfc (PMID 20625077)

Chlorthalidone results in decreased expression of protein:
- Vegfc (PMID 20625077)

Chlorthalidone results in increased expression of protein:
- Vegfc (PMID 20625077)
